Control of regulatory T‐cell differentiation and function by T‐cell receptor signalling and Foxp3 transcription factor complexes
Control of regulatory T‐cell differentiation and function by T‐cell receptor signalling and Foxp3 transcription factor complexes. Masahiro Ono. Immunology. 2020 May;160(1):24-37. PMC7160660, F3

A model for dynamic regulation of Foxp3 expression in Treg precursors and differentiated Treg. (a) The signalling and transcriptional landscape of Treg precursors. Before Foxp3 transcription is initiated, Treg precursors receive signals from TCR, CD28 and TNFRSF. These signals induce transcription factors required for the initiation of Foxp3, including NFAT, c‐Rel and AP‐1, which bind the promoter and CNS3 of the Foxp3 gene in thymic T‐cells. Here prolonged CD28 signals can also inhibit Foxp3 transcription through activating Akt and mTOR and thereby inactivating Foxo proteins, which have roles in activating Foxp3 transcription. TNFRSF molecules such as GITR, OX40 and TNFR2 are expressed in both mature Treg and differentiating Treg including Foxp3‐ Treg precursors, and activate the NF‐κB pathway. (b) Maintenance of Foxp3 transcription through Foxp3 autoregulatory transcriptional circuit in mature Treg. Once Foxp3 protein is translated, it will join the regulation of Foxp3 transcription, establishing Foxp3 autoregulatory transcriptional loop. CNS2 plays key roles in the maintenance of Foxp3 expression, and is bound by both AML1/Runx1 and Foxp3 in mature Treg. Thus, it is considered that Foxp3 interacts with AML1/Runx1 in CNS2, which triggers DNA demethylation of the region, which is also known as TSDR. In addition, IL‐2 signalling may consolidate Foxp3 transcription through STAT5 binding to CNS2.

Text mining of the figure suggests these Homo sapiens genes: MTOR, SMAD3, FOXP3, CD28, 108348016, RUNX1, ETS1, CNST, CDS1
